A glycan

Properties
  Mass: 981.9 (Cer)
  Composition: (Gal)2 (Glc)1 (GlcNAc)1 (LFuc)2 (Cer)1

Reactions
  GDP-L-fucose + IV2Fuc-nLc4Cer <=> GDP + this glycan (R06095, EC 2.4.1.152, 2.4.1.65)

Pathways
  Glycosphingolipid biosynthesis - lacto and neolacto series (map00601)
  Metabolic pathways (map01100)

Networks
  Blood group carbohydrate antigen biosynthesis (nt06035)

Classification
  Lipids > SP  Sphingolipids > SP05 Neutral glycosphingolipids > SP0505 Galbeta1-4GlcNAcbeta1-3Galbeta1-4Glc- (Neolacto series)
  Blood groups and carbohydrate antigens [br08110.html] > Lewis blood group
  Glycan epitopes [br08111.html]

The glycan described above: III3,IV2Fuc-nLc4Cer
KEGG glycan G00056
Also called: IV2-a-Fuc,III3-a-Fuc-nLc4Cer; Ley glycolipid; (Gal)2 (Glc)1 (GlcNAc)1 (LFuc)2 (Cer)1

Comment
  Same as: C22476

Cross-references
  CCSD:  1118 2717 5563 8192 8729 14082 14847 14855 14903 16287 16410
  16467 17354 17867 18632 20703 20736 21116 21914 22082 23914
  33045 33724 34835 36117 41389 42845 44231 44582 47566 48140
  GlycomeDB: 601
  JCGGDB: JCGG-STR027046
  LipidBank: GSG1267

References
  Holmes EH et al. Synthesis of type 1 and 2 lacto series glycolipid antigens in human colonic adenocarcinoma and derived cell lines is due to activation of a normally unexpressed beta 1----3N-acetylglucosaminyltransferase. J Biol Chem 262:15649-58 (1987) PMID:2960671
